two-component system, OmpR family, phosphate regulon response regulator OmpR
KEGG ortholog K07659
Symbol: ompR

## Pathways
Two-component system (map02020)
Biofilm formation - Escherichia coli (map02026)

## Functional classification
KEGG Orthology (KO) > Brite Hierarchies > Protein families: signaling and cellular processes > Two-component system
Two-component system > OmpR family > EnvZ-OmpR (osmotic stress response)

## Genes in model organisms
Escherichia coli K-12 MG1655: ompR
Pseudomonas aeruginosa PAO1: amgR

## Cross-references
COG: COG0745
GO: 0000156

## References
Siryaporn A and Goulian M. Cross-talk suppression between the CpxA-CpxR and EnvZ-OmpR two-component systems in E. coli. Mol Microbiol 70:494-506 (2008) doi:10.1111/j.1365-2958.2008.06426.x
